Organism: Riesia pediculicola (strain USDA)

Member: Probable peptidoglycan glycosyltransferase FtsW, gene ftsW (RIEPE_0482), UniProt D4G8R2, EC 2.4.99.28
  [GlcNAc-(1->4)-Mur2Ac(oyl-L-Ala-gamma-D-Glu-L-Lys-D-Ala-D-Ala)](n)-di-trans,octa-cis-undecaprenyl diphosphate + beta-D-GlcNAc-(1->4)-Mur2Ac(oyl-L-Ala-gamma-D-Glu-L-Lys-D-Ala-D-Ala)-di-trans,octa-cis-undecaprenyl diphosphate = [GlcNAc-(1->4)-Mur2Ac(oyl-L-Ala-gamma-D-Glu-L-Lys-D-Ala-D-Ala)](n+1)-di-trans,octa-cis-undecaprenyl diphosphate + di-trans,octa-cis-undecaprenyl diphosphate + H(+) [RHEA:23708]
  Location: Cell inner membrane; Multi-pass membrane protein
  Function: Peptidoglycan polymerase that is essential for cell division.
  Evidence for the pathway: by sequence model

Pathway: peptidoglycan biosynthesis (cell wall biogenesis) in Riesia pediculicola (strain USDA).
